Haloperidol NMDA Antagonist Action Pathway (SMP0126464)

Organism: Homo sapiens
Category: Drug Action

Proteins:
Glutamate [NMDA] receptor subunit epsilon-1 (GRIN2A, Q12879); Glutamate [NMDA] receptor subunit 3A (GRIN3A, Q8TCU5); Vesicular glutamate transporter 3 (SLC17A8, Q8NDX2); Voltage-dependent P/Q-type calcium channel subunit alpha-1A (CACNA1A, O00555); Glutaminase kidney isoform, mitochondrial (GLS, O94925); Glutamate [NMDA] receptor subunit epsilon-2 (GRIN2B, Q13224)

Compounds and other labels in the diagram:
Ammonia; Calcium; Haloperidol; L-Glutamic acid; L-Glutamine; Water

Description:
Haloperidol is a high potency first-generation antipsychotic agent used to treat schizophrenia and other psychoses. It also treats symptoms of agitation, irritability, and delirium. Its main mechanism of action is as an antagonist of dopamine D2 receptors in the brain. It is also an antagonist of NMDA receptors. Haloperidol is diffused across the blood-brain barrier after being absorbed by the intestine. It then antagonizes the NMDA receptors 2B subunit causing hyperpolarization and preventing depolarization.This inhibits neuronal NMDA responses and has neuroprotective effects against NMDA-induced neurotoxicity. Haloperidol also seems to cause neuronal toxicity depending on the concentration of NMDA receptors subunit 2B present on the neuron.

References:
PMID 29126136, PMID 17092607, PMID 16407246, PMID 17588330, PMID 11741727, PMID 11102491, PMID 9572299, PMID 21499247, PMID 23933819, PMID 24504326, PMID 25864721, PMID 8406025, PMID 7679115, PMID 9037519, PMID 16625196